KCNC1 protein (gene KCNC1, UniProt A7E3B1, BMDBP02615)

Organism: Bos taurus
Type: enzyme
General function: Inorganic ion transport and metabolism

Associated metabolites
Potassium